Organism: Mycobacterium bovis (strain ATCC BAA-935 / AF2122/97)

Sub-pathway: AMP from ADP
Step 1 of 1: Adenylate kinase, gene adk (BQ2027_MB0754), UniProt P69439, EC 2.7.4.3
  AMP + ATP = 2 ADP [RHEA:12973]
  Location: Cytoplasm
  Function: Catalyzes the reversible transfer of the terminal phosphate group between ATP and AMP. Plays an important role in cellular energy homeostasis and in adenine nucleotide metabolism.
  Evidence for the pathway: by sequence model

Sub-pathway: AMP from adenine
Step 1 of 1: Adenine phosphoribosyltransferase, gene apt (BQ2027_MB2615C), UniProt P59959, EC 2.4.2.7
  AMP + diphosphate = 5-phospho-alpha-D-ribose 1-diphosphate + adenine [RHEA:16609]
  Location: Cytoplasm
  Function: Catalyzes a salvage reaction resulting in the formation of AMP, that is energically less costly than de novo synthesis.
  Evidence for the pathway: by sequence model

Sub-pathway: AMP from adenosine
Step 1 of 1: Adenosine kinase, gene adoK (BQ2027_MB2225C), UniProt P83736, EC 2.7.1.20
  adenosine + ATP = AMP + ADP + H(+) [RHEA:20824]
  adenosine + GTP = GDP + AMP + H(+) [RHEA:52532]
  dGTP + adenosine = dGDP + AMP + H(+) [RHEA:52536]
  Cofactors: Mg(2+)
  Function: Catalyzes the phosphorylation of adenosine to adenosine monophosphate (AMP). Prefers dGTP and GTP to ATP as phosphate donors in vitro.
  Evidence for the pathway: by similarity

Pathway: AMP biosynthesis via salvage pathway (purine metabolism) in Mycobacterium bovis (strain ATCC BAA-935 / AF2122/97).
